CMP-3-deoxy-D-manno-octulosonate biosynthesis in Colwellia psychrerythraea (strain 34H / ATCC BAA-681) (Vibrio psychroerythus)

Class: Nucleotide-sugar biosynthesis

Sub-pathway: CMP-3-deoxy-D-manno-octulosonate from 3-deoxy-D-manno-octulosonate and CTP
Step 1 of 1: 3-deoxy-manno-octulosonate cytidylyltransferase, gene kdsB (CPS_2128), UniProt Q483B3, EC 2.7.7.38
  3-deoxy-alpha-D-manno-oct-2-ulosonate + CTP = CMP-3-deoxy-beta-D-manno-octulosonate + diphosphate [RHEA:23448]
  Location: Cytoplasm
  Function: Activates KDO (a required 8-carbon sugar) for incorporation into bacterial lipopolysaccharide in Gram-negative bacteria.
  Evidence for the pathway: by sequence model
